Enzyme: Deleted entry
EC 1.4.3.18
Class: Oxidoreductases > Acting on the CH-NH2 group of donors > With oxygen as acceptor

## Comment
- Deleted entry: cytokinin oxidase. Not approved as the enzyme was shown to be a dehydrogenase and not an oxidase (see EC 1.5.99.12, cytokinin dehydrogenase)

## History
- EC 1.4.3.18 proposed 2000
